# BERR_SDG2-1/WT-FLOWER-BUD_STAGE8_UP

Organism: Arabidopsis thaliana
Source: PlantGSEA

Up-regulated by more than 2-fold in sdg2-1 compared to wild-type flower buds around developmental stage 8. (Table S1 PubmedID:21037105)

Genes (265):
AAE12, ABCC6, ABCC7, ABCG11, ACT1, ANK, ANL2, AO1, ARA12, ARFB1A, ASML2, AT1G01300, AT1G02190, AT1G03940, AT1G04660, AT1G06100, AT1G07940, AT1G09400, AT1G10530, AT1G11690, AT1G14250, AT1G19320, AT1G20220, AT1G20920, AT1G21550,
AT1G24030, AT1G27610, AT1G29380, AT1G29420, AT1G29490, AT1G29660, AT1G31540, AT1G32910, AT1G33320, AT1G44180, AT1G52800, AT1G56242, AT1G58245, AT1G58280, AT1G61600, AT1G61610, AT1G63080, AT1G65050, AT1G65150, AT1G67790, AT1G69100, AT1G69190, AT1G77530, AT2G01010, AT2G04170,
AT2G11405, AT2G18193, AT2G18360, AT2G18370, AT2G19780, AT2G20830, AT2G23960, AT2G24140, AT2G28960, AT2G33520, AT2G34530, AT2G34820, AT2G41150, AT2G42388, AT2G42835, AT2G43670, AT2G48090, AT3G05730, AT3G10986, AT3G13500, AT3G14460, AT3G16280, AT3G17380, AT3G19085, AT3G19780,
AT3G22275, AT3G22560, AT3G23570, AT3G24790, AT3G25030, AT3G26470, AT3G27040, AT3G27400, AT3G29644, AT3G47090, AT3G47380, AT3G48420, AT3G48770, AT3G55230, AT3G56160, AT3G58200, AT3G58610, AT3G60750, AT3G62530, AT4G00960, AT4G01985, AT4G02930, AT4G05380, AT4G11210, AT4G13992,
AT4G15990, AT4G16580, AT4G17680, AT4G18180, AT4G18250, AT4G18570, AT4G19420, AT4G19970, AT4G21745, AT4G29690, AT4G31180, AT4G36430, AT4G37560, AT4G37710, AT5G05600, AT5G07610, AT5G11620, AT5G14230, AT5G15910, AT5G16230, AT5G19110, AT5G19720, AT5G20550, AT5G23035, AT5G25470,
AT5G28500, AT5G37610, AT5G37960, AT5G38100, AT5G42760, AT5G44390, AT5G45540, AT5G46260, AT5G46730, AT5G47210, AT5G48175, AT5G50140, AT5G55380, AT5G55570, AT5G55650, AT5G57290, AT5G59950, AT5G61550, AT5G62440, AT5G65320, AT5G67120, ATB BETA, ATMS1, AVP1, AXR3,
CAF1, CHLI1, CHY1, ckl10, CLE16, CNGC11, CP1, CPK15, Cpn60beta3, CR88, CRK21, CYP71B24, CYP71B36, CYP71B37, CYP96A11, D27, DFR, DGK3, DMR6, DREB19, DTX35, DUR3, EGL3, EIF4A-2, ELF5A-1,
EMB2743, ERF1, ERS2, ESP, EXPA4, FBA1, FRO2, GAD3, GAE6, GAMT1, GH9C2, GLDP1, GLR1.1, GLR2.7, GRF13, GRP4, GRP5, GRX480, GSTF6, GSTU21, GTA2, HCHIB, HD2B, HRS1, HSP60-2,
HTH, IAMT1, IBH1, iPGAM2, LAP1, LAS1, LDOX, LNG1, MDAR1, MES1, MLP43, mMDH1, MTPA1, MYB50, MYR2, NIT1, NRP1, NRT1.1, NSP4, NTL9, OPR3, PAB8, PBP1, PES2, PEX13,
PIP1;4, PLDEPSILON, PLP9, PMH1, POL, PROPEP2, Prx37, PRX52, PSK6, RALFL21, RD22, RGL2, RLK1, RLM3, RLP43, RLP46, RTL3, SAPX, SBP1, SCPL43, SDR2, SERAT2;2, SPS1, SUC2, SUS1,
SYNC1, TBL19, TBL27, TI1, TLL1, TPR6, TT7, UF3GT, UGP2, ULI3, UMAMIT36, UMAMIT42, XTH14, YLS5, ZIP11

Collection: Literature
